MNXR106630: R00657

Reaction: Aminoacyl-L-methionine (MNXM10689) + H2O (WATER) = L-methionine (MNXM738804)
Not balanced or not checked.
Compounds:
- Aminoacyl-L-methionine (MNXM10689; keggC:C05524)
- H2O (WATER; mnx:WATER), H2O, charge 0, SMILES [H]O[H]
- L-methionine (MNXM738804; chebi:57844), C5H11NO2S, charge 0, SMILES CSCC[C@H]([NH3+])C(=O)[O-]
EC numbers: 3.4.13.12 (Met-Xaa dipeptidase)

The same reaction in each source database:
- KEGG R00657: Aminoacyl-L-methionine + H2O <=> L-Methionine
- ModelSEED rxn05885 (R00657): H2O + Aminoacyl-L-methionine = L-Methionine
